Pathway: molybdopterin biosynthesis
Organism: Albidiferax ferrireducens (strain ATCC BAA-621 / DSM 15236 / T118) (Rhodoferax ferrireducens)

Class: Cofactor biosynthesis

Member: Cyclic pyranopterin monophosphate synthase, gene moaC (Rfer_4040), UniProt Q21R65, EC 4.6.1.17
  (8S)-3',8-cyclo-7,8-dihydroguanosine 5'-triphosphate = cyclic pyranopterin phosphate + diphosphate [RHEA:49580]
  Function: Catalyzes the conversion of (8S)-3',8-cyclo-7,8-dihydroguanosine 5'-triphosphate to cyclic pyranopterin monophosphate (cPMP).
  Evidence for the pathway: by sequence model
